Protein phosphatase PTC7 homolog (gene PPTC7, UniProt Q8NI37, HMDBP08801, locus 12q24.11); also called T-cell activation protein phosphatase 2C, T-cell activation protein phosphatase 2C-like, TA-PP2C

Organism: Homo sapiens
EC: 3.1.3.16
Location: Cytoplasmic
General function: Involved in catalytic activity
Domains: SpoIIE (PF07228)

Reactions
A phosphoprotein + Water = a protein + Phosphate (experimental data)

Associated metabolites
Magnesium; Manganese; Water; Phosphate

Gene Ontology
Biological process: metabolic process
Cellular component: mitochondrion
Function: phosphoprotein phosphatase activity; hydrolase activity, acting on ester bonds; catalytic activity; hydrolase activity; phosphatase activity; phosphoric ester hydrolase activity
Molecular function: phosphoprotein phosphatase activity; metal ion binding

References
PMID 14702039, PMID 15489334, PMID 17974005, PMID 15177553